Relations of Homo sapiens Peptidyl-L-lysine in Recon X, through Pathway Commons
Pathway Commons derived these pairs by rule from the database's reactions. Any PMIDs belong to those reactions, and may not test the pair.

Peptidyl-L-lysine is used to produce S-adenosyl-L-homocysteine [PMID 14765126].
Peptidyl-L-lysine reacts with S-adenosyl-L-methionine [PMID 14765126].